A biochemical reaction

Equation:
3alpha,7alpha,12alpha-Trihydroxy-5beta-cholestane + NADP+ <=> 7alpha,12alpha-Dihydroxy-5beta-cholestan-3-one + NADPH + H+

Compounds:
* NADPH (C00005, C21H30N7O17P3)
* NADP+ (C00006, C21H29N7O17P3)
* H+ (C00080, H)
* 7alpha,12alpha-Dihydroxy-5beta-cholestan-3-one (C05453, C27H46O3)
* 3alpha,7alpha,12alpha-Trihydroxy-5beta-cholestane (C05454, C27H48O3)

Substrate-product pairs:
* NADPH / NADP+ (RC00001)
* 7alpha,12alpha-Dihydroxy-5beta-cholestan-3-one / 3alpha,7alpha,12alpha-Trihydroxy-5beta-cholestane (RC00144)

Pathways:
* Primary bile acid biosynthesis (map00120)
* Metabolic pathways (map01100)

Modules:
* Bile acid biosynthesis, cholesterol => cholate/chenodeoxycholate (M00104)

This reaction is 3alpha,7alpha,12alpha-trihydroxy-5beta-cholestane:NADP+ oxidoreductase (B-specific).
KEGG reaction R04825

Enzymes:
* 3alpha-hydroxysteroid 3-dehydrogenase (Si-specific) (EC 1.1.1.50)

Orthologs:
* 3alpha-hydroxysteroid 3-dehydrogenase / chlordecone reductase (AKR1C4, K00037): human AKR1C4
